Acetaldehyde
organism not stated, Comparative Toxicogenomics Database, MeSH D000079

Acetaldehyde results in decreased activity of protein:
- XDH (PMID 9091892)

Interactions in context:
- ALDH2 protein results in increased metabolism of Acetaldehyde (PMID 14615007)
- CYP17A1 protein results in increased abundance of Acetaldehyde (PMID 22285649)
- Acetaldehyde inhibits the reaction [XDH protein results in increased oxidation of Hypoxanthine] (PMID 9091892)
